OR56A1: pathway-derived functional interactions
Reactome functional interaction network. Organism: Homo sapiens.

OR56A1 is acted on by [activation] REEP1.
OR56A1 is functionally linked, without direction, to [same complex, shared input] RTP1, RTP2.